MNXR151426: bilirubin-glucuronoside:bilirubin-glucuronoside D-glucuronosyltransferase

Reaction: 2 (4E,15E)-bilirubin IXalpha C8-beta-D-glucuronoside (MNXM1103949) = bilirubin IXalpha bis-beta-D-glucuronoside (MNXM1104084) + (4Z,15Z)-bilirubin IXalpha (MNXM1371811)
Mass and charge balanced.
EC numbers: 2.4.1.95 (Deleted entry)

The same reaction in each source database:
- KEGG R00062 (bilirubin-glucuronoside:bilirubin-glucuronoside D-glucuronosyltransferase): 2 Bilirubin-glucuronoside <=> Bilirubin + Bilirubin beta-diglucuronide
- Rhea 16885: 2 (4E,15E)-bilirubin IXalpha C8-beta-D-glucuronoside = bilirubin IXalpha bis-beta-D-glucuronoside + (4Z,15Z)-bilirubin IXalpha
- ModelSEED rxn00045 (bilirubin-glucuronoside:bilirubin-glucuronoside D-glucuronosyltransferase; Bilirubin-glucuronoside:bilirubin-glucuronoside; D-glucuronosyltransferase; R00062; bilirubin glucuronoside glucuronosyltransferase; bilirubin monoglucuronide transglucuronidase; bilirubin-glucuronoside glucuronosyltransferase): 2 Bilirubin-glucuronoside = Bilirubin + Bilirubin-bisglucuronoside
